# Primaquine Action Pathway (SMP0125870, PW127442)

Organism: Plasmodium falciparum
Category: Metabolite Pathway / Drug Action

## Summary
Primaquine is an minoquinoline antimalarial is a radical cure and prevent relapse of vivax and ovale malarias following treatment with a blood schizontocide. It has also been used to prevent transmission of falciparum malaria by those returning to areas where there is a potential for re-introduction of malaria. It is the essential co-drug with chloroquine in treating all cases of malaria. In the blood, malaria parasites break down a part of the red blood cells known as haemoglobin. When this happens haemoglobin is divided into two parts; haem and globin. Haem is toxic to the malaria parasite. To prevent it from being damaged, the malaria parasite produces an chemical which converts the toxic haem into a non-toxic product. Primaquine acts by interfering with a part of the parasite (mitochondria) that is responsible for supplying it with energy. Without energy the parasite dies. Primaquine's mechanism of action is not well understood. It may be acting by generating reactive oxygen species or by interfering with the electron transport in the parasite. Also, although its mechanism of action is unclear, primaquine may bind to and alter the properties of protozoal DNA.

## Proteins
Hemoglobin subunit alpha; Hemoglobin subunit beta

## Genes in the diagram
PMII, PMI

## Compounds and other labels in the diagram
Hydrogen; Oxygen; Primaquine; Superoxide

## References
PMID 4027117, PMID 13242948, PMID 16968913, PMID 5686480, PMID 11181487, PMID 12451431, PMID 9586944, PMID 14967191, PMID 29126136, PMID 7448866, PMID 6244294, PMID 6452630, PMID 1019344, PMID 6254664, PMID 16175509